Source: MiMeDB, the Microbial Metabolites Database

Reactions (main precursor => main product)
Adenosine triphosphate => Biotinyl-5'-AMP; enzyme: holocarboxylase synthetase (biotin-(proprionyl-CoA-carboxylase (ATP-hydrolysing)) ligase); type: biotin-[acetyl coenzyme a-carboxylase] ligase; source KEGG; VMH
Adenosine triphosphate => Biotinyl-5'-AMP; enzyme: holocarboxylase synthetase (biotin-(proprionyl-CoA-carboxylase (ATP-hydrolysing)) ligase); type: biotin-[acetyl coenzyme a-carboxylase] ligase, mitochondrial; source KEGG; VMH

Subsystem: Biotin metabolism